Fktn, Large1 mouse PMID:25661440
GO-CAM causal activity model. Organism: Mus musculus.
Gene products: Dag1, Fktn, Large1

Activities:
1. activity of Large1 [direct assay, genetic interaction: PMID 25661440]
   occurs in: embryonic stem cell [PMID 25661440]
   is causally upstream of or within step 2 (glycoprotein biosynthetic process) [direct assay, genetic interaction: PMID 25661440]
2. glycoprotein biosynthetic process
   input: Dag1 [PMID 25661440]
3. activity of Fktn [genetic interaction: PMID 25661440]
   occurs in: embryonic stem cell [PMID 25661440]
   is causally upstream of or within step 4 (glycoprotein biosynthetic process) [genetic interaction: PMID 25661440]
4. glycoprotein biosynthetic process
   input: Dag1 [PMID 25661440]
5. activity of Large1 [direct assay: PMID 25661440]
   occurs in: skeletal muscle fiber [PMID 25661440]
   is causally upstream of or within skeletal muscle fiber differentiation [direct assay: PMID 25661440]
6. activity of Large1 [direct assay: PMID 25661440]
   is causally upstream of or within connective tissue development [direct assay: PMID 25661440]
7. activity of Large1 [direct assay: PMID 25661440]
   is causally upstream of or within macrophage differentiation [direct assay: PMID 25661440]
8. activity of Large1 [direct assay: PMID 25661440]
   is causally upstream of or within multicellular organism growth [direct assay: PMID 25661440]
9. activity of Fktn [mutant phenotype: PMID 25661440]
   is causally upstream of or within skeletal muscle fiber differentiation [mutant phenotype: PMID 25661440]
Other statements:
- Large1
- connective tissue development
- macrophage differentiation
- molecular_function
- multicellular organism growth
- skeletal muscle fiber
- skeletal muscle fiber differentiation